Oleic Acid (part 1 of 2)
Rattus norvegicus, Comparative Toxicogenomics Database, MeSH D019301

Oleic Acid results in increased expression of mRNA:
- Il1b, Il6, Tnf (PMID 37696682)
- Abcb11, Nr0b2 (PMID 32738331)
- Hspa5, Sod2 (PMID 24349266)
- Lep, Srebf1 (PMID 23395669)
- Cpt1a (PMID 11171094)
- Plin2 (PMID 16489205)
- Ucp2 (PMID 11341955)
- Ucp3 (PMID 12630940)

Oleic Acid results in increased expression of protein:
- Acaca, Fasn, Nr1h3, Scd, Srebf1 (PMID 39746502)
- CXCL8, Tnf (PMID 37696682)
- Gna11, Gnaq (PMID 20804650)
- Sirt1, Slc25a20 (PMID 24349266)
- Hnf4a (PMID 23395669)
- Plin2 (PMID 16489205)

Oleic Acid results in decreased expression of mRNA:
- Crebbp, Ffar1, Pc, Ppard, Sirt4, Slc25a11, Slc25a22, Ucp2 (PMID 24349266)
- Adipoq (PMID 23395669)
- Cyp7a1 (PMID 32738331)

Oleic Acid results in increased activity of protein:
- Cat (PMID 37696682)
- Ppara (PMID 10403814)

Oleic Acid binds to protein:
- Fabp1 (PMID 2328261)
- Pparg (PMID 35752307)

Oleic Acid affects the activity of protein:
- Ace (PMID 20804650)

Oleic Acid results in increased cleavage of protein:
- Casp9 (PMID 14604813)

Oleic Acid affects the localization of protein:
- Glp1r (PMID 22925809)

Oleic Acid results in increased secretion of protein:
- Ins1 (PMID 24349266)

Oleic Acid results in decreased expression of protein:
- Sirt1 (PMID 39746502)

Oleic Acid results in decreased phosphorylation of protein:
- Stk11 (PMID 39746502)

Interactions in context:
- Metformin inhibits the reaction [Oleic Acid results in increased expression of ACACA protein] (PMID 39746502)
- oxymatrine inhibits the reaction [Oleic Acid results in increased expression of ACACA protein] (PMID 39746502)
- Bezafibrate inhibits the reaction [[Oleic Acid co-treated with Palmitic Acid] results in decreased expression of ACADM mRNA] (PMID 26190035)
- [Oleic Acid co-treated with Palmitic Acid] results in decreased expression of ACADM mRNA (PMID 26190035)
- quercetin 3-O-glucuronide inhibits the reaction [[Oleic Acid co-treated with Palmitic Acid] results in decreased expression of ACADM mRNA] (PMID 26190035)
- sophocarpine inhibits the reaction [Oleic Acid results in decreased expression of ADIPOQ mRNA] (PMID 23395669)
- Oleic Acid inhibits the reaction [IRS2 results in increased phosphorylation of and results in increased activity of AKT1 protein] (PMID 14604813)
- Ethanol inhibits the reaction [[Oleic Acid co-treated with Palmitic Acid] results in increased expression of APOB mRNA] (PMID 26854922)
- [Oleic Acid co-treated with Palmitic Acid] results in increased expression of APOB mRNA (PMID 26854922)
- Oleic Acid inhibits the reaction [Glucosamine results in increased degradation of APOB protein] (PMID 15618547)
- IRS2 inhibits the reaction [Oleic Acid results in increased cleavage of CASP9 protein] (PMID 14604813)
- Dexamethasone inhibits the reaction [Oleic Acid results in increased activity of CAT protein] (PMID 37696682)
- gossypin inhibits the reaction [Oleic Acid results in increased activity of CAT protein] (PMID 37696682)
- [Oleic Acid co-treated with Palmitic Acid co-treated with Ethanol] results in increased activity of CAT protein (PMID 26854922)
- [Oleic Acid co-treated with Palmitic Acid] results in increased activity of CAT protein (PMID 26854922)
- [Oleic Acid co-treated with Linoleic Acid] results in increased expression of CD36 mRNA (PMID 28552552)
- Bezafibrate inhibits the reaction [[Oleic Acid co-treated with Palmitic Acid] results in decreased expression of CPT1A mRNA] (PMID 26190035)
- Ethanol inhibits the reaction [[Oleic Acid co-treated with Palmitic Acid] results in increased expression of CPT1A protein] (PMID 26854922)
- [Oleic Acid co-treated with Palmitic Acid] results in decreased expression of CPT1A mRNA (PMID 26190035)
- [Oleic Acid co-treated with Palmitic Acid] results in increased expression of CPT1A mRNA (PMID 25048947)
- [Oleic Acid co-treated with Palmitic Acid] results in increased expression of CPT1A protein (PMID 26854922)
- quercetin 3-O-glucuronide inhibits the reaction [[Oleic Acid co-treated with Palmitic Acid] results in decreased expression of CPT1A mRNA] (PMID 26190035)
- tetrabromobisphenol A promotes the reaction [[Oleic Acid co-treated with Palmitic Acid] results in increased expression of CPT1A mRNA] (PMID 25048947)
- Triiodothyronine promotes the reaction [[Oleic Acid co-treated with Palmitic Acid] results in increased expression of CPT1A mRNA] (PMID 25048947)
- Dexamethasone inhibits the reaction [Oleic Acid results in increased expression of CXCL8 protein] (PMID 37696682)
- gossypin inhibits the reaction [Oleic Acid results in increased expression of CXCL8 protein] (PMID 37696682)
- Ethanol inhibits the reaction [[Oleic Acid co-treated with Palmitic Acid] results in increased expression of CYP2E1 mRNA] (PMID 26854922)
- [Oleic Acid co-treated with Palmitic Acid] inhibits the reaction [Ethanol results in increased expression of CYP2E1 mRNA] (PMID 26854922)
- [Oleic Acid co-treated with Palmitic Acid] results in increased expression of CYP2E1 mRNA (PMID 26854922)
- [Oleic Acid co-treated with Palmitic Acid co-treated with Ethanol] results in decreased expression of CYP4A1 mRNA (PMID 26854922)
- Bezafibrate inhibits the reaction [Oleic Acid binds to FABP1 protein] (PMID 2328261)
- FABP2 protein modified form binds to Oleic Acid (PMID 16137630)
- [Oleic Acid co-treated with Palmitic Acid] results in increased expression of FAS mRNA (PMID 26190035)
- quercetin 3-O-glucuronide inhibits the reaction [[Oleic Acid co-treated with Palmitic Acid] results in increased expression of FAS mRNA] (PMID 26190035)
- Metformin inhibits the reaction [Oleic Acid results in increased expression of FASN protein] (PMID 39746502)
- [Oleic Acid co-treated with Palmitic Acid] inhibits the reaction [Ethanol results in increased expression of FASN mRNA] (PMID 26854922)
- [Oleic Acid co-treated with Palmitic Acid] results in decreased expression of FASN mRNA (PMID 26854922)
- oxymatrine inhibits the reaction [Oleic Acid results in increased expression of FASN protein] (PMID 39746502)
- Acetylcysteine inhibits the reaction [Oleic Acid results in increased degradation of and results in decreased expression of GLP1R protein] (PMID 22925809)
- Chloroquine inhibits the reaction [Oleic Acid results in increased degradation of and results in decreased expression of GLP1R protein] (PMID 22925809)
- Exenatide inhibits the reaction [[Glucose co-treated with Oleic Acid] results in decreased expression of GLP1R protein] (PMID 22925809)
- [Glucose co-treated with Oleic Acid] results in decreased expression of GLP1R protein (PMID 22925809)
- Oleic Acid results in increased degradation of and results in decreased expression of GLP1R protein (PMID 22925809)
- Wortmannin inhibits the reaction [Oleic Acid results in increased degradation of and results in decreased expression of GLP1R protein] (PMID 22925809)
- sophocarpine inhibits the reaction [Oleic Acid results in increased expression of HNF4A protein] (PMID 23395669)
- Dexamethasone inhibits the reaction [Oleic Acid results in increased expression of IL1B mRNA] (PMID 37696682)
- gossypin inhibits the reaction [Oleic Acid results in increased expression of IL1B mRNA] (PMID 37696682)
- [Oleic Acid co-treated with Palmitic Acid] results in increased expression of IL1B protein (PMID 26190035)
- quercetin 3-O-glucuronide inhibits the reaction [[Oleic Acid co-treated with Palmitic Acid] results in increased expression of IL1B protein] (PMID 26190035)
- 3'-O-(4-benzoyl)benzoyladenosine 5'-triphosphate promotes the reaction [[Oleic Acid co-treated with Palmitic Acid] results in increased secretion of IL6 protein] (PMID 25348860)
- Adenosine Triphosphate promotes the reaction [[Oleic Acid co-treated with Palmitic Acid] results in increased secretion of IL6 protein] (PMID 25348860)
- coomassie Brilliant Blue inhibits the reaction [3'-O-(4-benzoyl)benzoyladenosine 5'-triphosphate promotes the reaction [[Oleic Acid co-treated with Palmitic Acid] results in increased secretion of IL6 protein]] (PMID 25348860)
- coomassie Brilliant Blue inhibits the reaction [Adenosine Triphosphate promotes the reaction [[Oleic Acid co-treated with Palmitic Acid] results in increased secretion of IL6 protein]] (PMID 25348860)
- Dexamethasone inhibits the reaction [Oleic Acid results in increased expression of IL6 mRNA] (PMID 37696682)
- gossypin inhibits the reaction [Oleic Acid results in increased expression of IL6 mRNA] (PMID 37696682)
- [Oleic Acid co-treated with Palmitic Acid] results in increased secretion of IL6 protein (PMID 25348860)
- Resveratrol inhibits the reaction [3'-O-(4-benzoyl)benzoyladenosine 5'-triphosphate promotes the reaction [[Oleic Acid co-treated with Palmitic Acid] results in increased secretion of IL6 protein]] (PMID 25348860)
- Resveratrol inhibits the reaction [Adenosine Triphosphate promotes the reaction [[Oleic Acid co-treated with Palmitic Acid] results in increased secretion of IL6 protein]] (PMID 25348860)
- SB 203580 inhibits the reaction [3'-O-(4-benzoyl)benzoyladenosine 5'-triphosphate promotes the reaction [[Oleic Acid co-treated with Palmitic Acid] results in increased secretion of IL6 protein]] (PMID 25348860)
- SB 203580 inhibits the reaction [Adenosine Triphosphate promotes the reaction [[Oleic Acid co-treated with Palmitic Acid] results in increased secretion of IL6 protein]] (PMID 25348860)
- Oleic Acid promotes the reaction [Glucose results in increased secretion of INS1 protein] (PMID 24349266)
- sophocarpine inhibits the reaction [Oleic Acid results in increased expression of LEP mRNA] (PMID 23395669)
- [Oleic Acid co-treated with Palmitic Acid] affects the reaction [Chlorpyrifos results in decreased activity of MGLL protein] (PMID 35151815)
- Ethanol inhibits the reaction [[Oleic Acid co-treated with Palmitic Acid] results in increased expression of MT1 mRNA] (PMID 26854922)
- [Oleic Acid co-treated with Palmitic Acid] inhibits the reaction [Ethanol results in increased expression of MT1 mRNA] (PMID 26854922)
- [Oleic Acid co-treated with Palmitic Acid] results in increased expression of MT1 mRNA (PMID 26854922)
- [Oleic Acid co-treated with Palmitic Acid] results in increased expression of MT2A mRNA (PMID 26854922)
- Metformin inhibits the reaction [Oleic Acid results in increased expression of NR1H3 protein] (PMID 39746502)
- [Oleic Acid co-treated with Palmitic Acid] results in increased expression of NR1H3 mRNA (PMID 26190035)
- oxymatrine inhibits the reaction [Oleic Acid results in increased expression of NR1H3 protein] (PMID 39746502)
- [Oleic Acid co-treated with Palmitic Acid] results in increased expression of P2RX7 mRNA (PMID 25348860)
- [Oleic Acid co-treated with Palmitic Acid] results in increased expression of P2RX7 protein (PMID 25348860)
- Resveratrol inhibits the reaction [[Oleic Acid co-treated with Palmitic Acid] results in increased expression of P2RX7 mRNA] (PMID 25348860)
- Resveratrol inhibits the reaction [[Oleic Acid co-treated with Palmitic Acid] results in increased expression of P2RX7 protein] (PMID 25348860)
- Metformin inhibits the reaction [Oleic Acid results in increased expression of PLIN2 protein] (PMID 39746502)
- [Oleic Acid co-treated with Palmitic Acid] results in increased expression of PLIN2 mRNA (PMID 25048947)
- Oleic Acid promotes the reaction [LG 100268 results in increased expression of PLIN2 protein] (PMID 16489205)
- Oleic Acid promotes the reaction [pirinixic acid results in increased expression of PLIN2 protein] (PMID 16489205)
- oxymatrine inhibits the reaction [Oleic Acid results in increased expression of PLIN2 protein] (PMID 39746502)
- [Oleic Acid co-treated with Palmitic Acid] results in increased expression of PLIN5 mRNA (PMID 25048947)
- tetrabromobisphenol A promotes the reaction [[Oleic Acid co-treated with Palmitic Acid] results in increased expression of PLIN5 mRNA] (PMID 25048947)
- Bezafibrate inhibits the reaction [[Oleic Acid co-treated with Palmitic Acid] results in decreased expression of PPARA mRNA] (PMID 26190035)
- Bezafibrate inhibits the reaction [[Oleic Acid co-treated with Palmitic Acid] results in decreased expression of PPARA protein] (PMID 26190035)
- Oleic Acid binds to and results in increased activity of PPARA protein (PMID 16731579)
- [Oleic Acid co-treated with Palmitic Acid] results in decreased expression of PPARA mRNA (PMID 26190035)
- [Oleic Acid co-treated with Palmitic Acid] results in decreased expression of PPARA protein (PMID 26190035)
- [Oleic Acid co-treated with Palmitic Acid] results in increased expression of PPARA mRNA (PMID 26854922)
- quercetin 3-O-glucuronide inhibits the reaction [[Oleic Acid co-treated with Palmitic Acid] results in decreased expression of PPARA mRNA] (PMID 26190035)
- quercetin 3-O-glucuronide inhibits the reaction [[Oleic Acid co-treated with Palmitic Acid] results in decreased expression of PPARA protein] (PMID 26190035)
- [tetrabromobisphenol A co-treated with Oleic Acid co-treated with Palmitic Acid] results in decreased expression of PPARA mRNA (PMID 25048947)
- [Triiodothyronine co-treated with Oleic Acid co-treated with Palmitic Acid] results in decreased expression of PPARA mRNA (PMID 25048947)
- Bezafibrate inhibits the reaction [[Oleic Acid co-treated with Palmitic Acid] results in decreased expression of PPARB mRNA] (PMID 26190035)
- Oleic Acid binds to and results in increased activity of PPARB protein (PMID 16731579)
- [Oleic Acid co-treated with Palmitic Acid] results in decreased expression of PPARB mRNA (PMID 26190035)
- [Oleic Acid co-treated with Palmitic Acid co-treated with Ethanol] results in increased expression of PPARD mRNA (PMID 26854922)
- [Oleic Acid co-treated with Palmitic Acid] results in decreased expression of PPARD mRNA (PMID 25048947)
- tetrabromobisphenol A inhibits the reaction [[Oleic Acid co-treated with Palmitic Acid] results in decreased expression of PPARD mRNA] (PMID 25048947)
- Ethanol inhibits the reaction [[Oleic Acid co-treated with Palmitic Acid] results in increased expression of PPARG mRNA] (PMID 26854922)
- [Oleic Acid co-treated with Palmitic Acid] inhibits the reaction [Ethanol results in increased expression of PPARG mRNA] (PMID 26854922)
- [Oleic Acid co-treated with Palmitic Acid] results in increased expression of PPARG mRNA (PMID 25048947, 26190035, 26854922)
- tetrabromobisphenol A inhibits the reaction [[Oleic Acid co-treated with Palmitic Acid] results in increased expression of PPARG mRNA] (PMID 25048947)
- Triiodothyronine inhibits the reaction [[Oleic Acid co-treated with Palmitic Acid] results in increased expression of PPARG mRNA] (PMID 25048947)
- Metformin inhibits the reaction [Oleic Acid results in increased expression of SCD protein] (PMID 39746502)
- oxymatrine inhibits the reaction [Oleic Acid results in increased expression of SCD protein] (PMID 39746502)
- [Ethanol co-treated with Oleic Acid co-treated with Palmitic Acid] results in decreased expression of SIRT1 protein (PMID 26854922)
- Metformin inhibits the reaction [Oleic Acid results in decreased expression of SIRT1 protein] (PMID 39746502)
- oxymatrine inhibits the reaction [Oleic Acid results in decreased expression of SIRT1 protein] (PMID 39746502)
- Metformin inhibits the reaction [Oleic Acid results in increased expression of SREBF1 protein] (PMID 39746502)
- [Oleic Acid co-treated with Palmitic Acid co-treated with Ethanol] results in increased expression of SREBF1 protein (PMID 26854922)
- [Oleic Acid co-treated with Palmitic Acid] results in increased expression of SREBF1 mRNA (PMID 26190035)
- oxymatrine inhibits the reaction [Oleic Acid results in increased expression of SREBF1 protein] (PMID 39746502)
- quercetin 3-O-glucuronide inhibits the reaction [[Oleic Acid co-treated with Palmitic Acid] results in increased expression of SREBF1 mRNA] (PMID 26190035)
- sophocarpine inhibits the reaction [Oleic Acid results in increased expression of SREBF1 mRNA] (PMID 23395669)
- Metformin inhibits the reaction [Oleic Acid results in decreased phosphorylation of STK11 protein] (PMID 39746502)
- oxymatrine inhibits the reaction [Oleic Acid results in decreased phosphorylation of STK11 protein] (PMID 39746502)
- Phenolsulfonphthalein inhibits the reaction [Oleic Acid results in increased expression of TBXA2R mRNA] (PMID 11263294)
- Dexamethasone inhibits the reaction [Oleic Acid results in increased expression of TNF mRNA] (PMID 37696682)
- Dexamethasone inhibits the reaction [Oleic Acid results in increased expression of TNF protein] (PMID 37696682)
- gossypin inhibits the reaction [Oleic Acid results in increased expression of TNF mRNA] (PMID 37696682)
- gossypin inhibits the reaction [Oleic Acid results in increased expression of TNF protein] (PMID 37696682)
- [Oleic Acid co-treated with Palmitic Acid] results in increased expression of TNF protein (PMID 26190035)
